A KEGG ortholog group

Functional classification:
  KEGG Orthology (KO) > Brite Hierarchies > Protein families: signaling and cellular processes > Transporters
  Transporters > Other transporters > Pores ion channels

The ortholog described above: calcium homeostasis modulator protein 3
KEGG ortholog K19740
Symbol: CALHM3

Genes in model organisms:
  Homo sapiens (human): CALHM3
  Rattus norvegicus (rat): Calhm3
  Danio rerio (zebrafish): calhm3

Cross-references:
  TC: 1.A.84.1.3

References:
  Dreses-Werringloer U et al. A polymorphism in CALHM1 influences Ca2+ homeostasis, Abeta levels, and Alzheimer's disease risk. Cell 133:1149-61 (2008) doi:10.1016/j.cell.2008.05.048
